Regulon: TyrR regulon
Species: Shewanella sp W3-18-1
Database: RegPrecise 3
Biological process: Amino acid utilization
Effector: Tyrosine; Phenylalanine
Regulator family: TyrR
Regulator locus tag: Sputw3181_2713
Regulog: TyrR - Shewanellaceae
Regulator type: Transcription factor
Regulation mode: activator
Size: 38 genes in 19 operons
Method: comparative genomics reconstruction; positions are relative to the first gene's start codon

Regulated operons:
- emrD. Sites: ATATCAAGTATTTTATCCAC at -257 (score 3.7); GCGTAAGTTTAACTTTACAA at -114 (score 4.6). Genes: emrD (Sputw3181_1983): multidrug resistance protein D.
- hmgC-hmgB. Sites: ATGTAACCGTATCGTTCCAC at -352 (score 3.9); ACGTAATGATTAGTTTACGA at -268 (score 4). Genes: hmgC (Sputw3181_2712): Fumarylacetoacetase (EC 3.7.1.2); hmgB (Sputw3181_2711): Maleylacetoacetate isomerase (EC 5.2.1.2).
- tyrR. Site: CTGTAAACTTGACTTGCCAC at -188 (score 4.8). Genes: tyrR (Sputw3181_2713): Transcriptional regulator of aromatic amino acid biosynthesis.
- brnQ. Site: GTGTAAACATAGATTTGCAC at -107 (score 5.1). Genes: brnQ (Sputw3181_3284): Branched-chain amino acid transport system carrier protein.
- prlC. Site: ATGTAAATATTAATTGAGAA at -189 (score 4.4). Genes: prlC (Sputw3181_3978): Oligopeptidase A (EC 3.4.24.70).
- SO1117. Site: CTGGCAGCCAAAGTTGCCAG at -116 (score 3.9). Genes: SO1117 (Sputw3181_3221): peptidase M17, leucyl aminopeptidase.
- putA. Site: TTGTCAATTAAGCGTTACAT at -194 (score 4.8). Genes: putA (Sputw3181_0845): Proline dehydrogenase (EC 1.5.99.8) (Proline oxidase) / Delta-1-pyrroline-5-carboxylate dehydrogenase (EC 1.5.1.12).
- liuR-liuA-liuB-liuC-liuD-liuE-liuF-liuG. Site: ATGGCAATTGGGATTGACAC at -108 (score 4.5). Genes: liuR (Sputw3181_2305): Predicted transcriptional regulator LiuR of leucine degradation pathway, MerR family; liuA (Sputw3181_2306): Isovaleryl-CoA dehydrogenase (EC 1.3.99.10); liuB (Sputw3181_2307): Methylcrotonyl-CoA carboxylase carboxyl transferase subunit (EC 6.4.1.4); liuC (Sputw3181_2308): Methylglutaconyl-CoA hydratase (EC 4.2.1.18); liuD (Sputw3181_2309): Methylcrotonyl-CoA carboxylase biotin-containing subunit (EC 6.4.1.4); liuE (Sputw3181_2310): Hydroxymethylglutaryl-CoA lyase (EC 4.1.3.4); liuF (Sputw3181_2311): Succinyl-CoA:3-ketoacid-coenzyme A transferase subunit A (EC 2.8.3.5); liuG (Sputw3181_2312): Succinyl-CoA:3-ketoacid-coenzyme A transferase subunit B (EC 2.8.3.5).
- aroA. Sites: TTGGCAAAAAAGCCTGCCAA at -298 (score 4); TTGTAATCTTAACTTGACGC at -102 (score 4.5). Genes: aroA (Sputw3181_1969): 5-Enolpyruvylshikimate-3-phosphate synthase (EC 2.5.1.19).
- tdo-kyn. Site: GTGTAAATAAAAAGTGGCAT at -179 (score 4.5). Genes: tdo (Sputw3181_0260): tryptophan 2,3-dioxygenase; kyn (Sputw3181_0261): kynureninase (tryptophan degradation).
- pepD. Site: CTGGCAACTTTGGCTGCCAG at -108 (score 3.9). Genes: pepD (Sputw3181_3222): Aminoacyl-histidine dipeptidase (Peptidase D) (EC 3.4.13.3).
- mdeA. Site: ATGTAACAAGTTAATTACAC at -210 (score 4.1). Genes: mdeA (Sputw3181_2594): Methionine gamma-lyase (EC 4.4.1.11).
- pep3. Site: ATGTTAAGTTTATTTGCCTT at -276 (score 3.6). Genes: pep3 (Sputw3181_3384): peptidase, M13 family.
- ivdA-ivdB-ivdC-ivdD-ivdE-ivdF-ivdG. Site: CTGTAAATCCTTACTGACAA at -167 (score 4.3). Genes: ivdA (Sputw3181_2704): 3-ketoacyl-CoA thiolase [isoleucine degradation] (EC 2.3.1.16); ivdB (Sputw3181_2703): Methylmalonate-semialdehyde dehydrogenase (EC 1.2.1.27); ivdC (Sputw3181_2702): Branched-chain acyl-CoA dehydrogenase (EC 1.3.99.12); ivdD (Sputw3181_2701): Enoyl-CoA hydratase [valine degradation] (EC 4.2.1.17) / Enoyl-CoA hydratase [isoleucine degradation] (EC 4.2.1.17); ivdE (Sputw3181_2700): 3-hydroxyisobutyryl-CoA hydrolase (EC 3.1.2.4); ivdF (Sputw3181_2699): 3-hydroxyisobutyrate dehydrogenase (EC 1.1.1.31); ivdG (Sputw3181_2698): 3-hydroxyacyl-CoA dehydrogenase [isoleucine degradation] (EC 1.1.1.35).
- bkdA1-bkdA2-bkdB. Site: TTGTAAAGCAATATATACAT at -160 (score 4.9). Genes: bkdA1 (Sputw3181_2123): Branched-chain alpha-keto acid dehydrogenase, E1 component, alpha subunit (EC 1.2.4.4); bkdA2 (Sputw3181_2122): Branched-chain alpha-keto acid dehydrogenase, E1 component, beta subunit (EC 1.2.4.4); bkdB (Sputw3181_2121): Dihydrolipoamide acyltransferase component of branched-chain alpha-keto acid dehydrogenase complex (EC 2.3.1.168).
- phhA-phhB. Site: TTGTAATATTTGCTTTACGT at -122 (score 4.4). Genes: phhA (Sputw3181_2715): Phenylalanine-4-hydroxylase (EC 1.14.16.1); phhB (Sputw3181_2714): Pterin-4-alpha-carbinolamine dehydratase (EC 4.2.1.96).
- aceB-aceA. Site: GTGTAATTATAAATTTACTT at -303 (score 4.5). Genes: aceB (Sputw3181_2866): Malate synthase (EC 2.3.3.9); aceA (Sputw3181_2865): Isocitrate lyase (EC 4.1.3.1).
- ldh. Site: GTGGAAAGCTAAATTGCCAC at -155 (score 5.2). Genes: ldh (Sputw3181_1771): Leucine dehydrogenase (EC 1.4.1.9).
- tyrB. Site: TTGGCAGGCTTTTTTGCCAA at -156 (score 4). Genes: tyrB (Sputw3181_1967): Tyrosine aminotransferase (EC 2.6.1.42).
